LexA regulon
Propionibacterium acnes KPA171202, RegPrecise 3

Biological process: SOS response
Effector: DNA damage
Regulator family: LexA
Regulog: LexA - Frankineae/Propionibacterineae/Pseudonocardiaceae
Regulator type: Transcription factor
Regulation mode: repressor
Size: 2 genes in 1 operons
Method: comparative genomics reconstruction; positions are relative to the first gene's start codon

Regulated operons:
- PPA1757-uvrD. Site: TCGATCGTGGGATCGT at -83 (score 4). Genes: PPA1757: Hypothetical protein; uvrD (PPA1756): ATP-dependent DNA helicase II.
